CDK3
Type: protein
Organism: Homo sapiens
Identifier: Q00526
Protein name: Cyclin-dependent kinase 3

Curated causal relations that act on it:
CDKN1A (Cyclin-dependent kinase inhibitor 1) down-regulates CDK3 by binding.
  Evidence (PMID 7626805; Homo sapiens): P21cip1 is a cyclin-dependent kinase (cdk) inhibitor that is transcriptionally activated by p53 in response to dna damage. We have explored the interaction of p21 with the currently known cdks. p21 effectively inhibits cdk2, cdk3, cdk4, and cdk6 kinases.

4-(2,6-dichlorobenzamido)-N-(piperidin-4-yl)-pyrazole-3-carboxamide (chemical) down-regulates CDK3 by chemical inhibition.
  Evidence (Other; Homo sapiens; Selleck)